groESL
Bacillus subtilis 168, DBTBS 4.1

Genes
Genes Synonyms Direction Genome position Function COG ID
groES
+ 649903..650187 COG0234O
groEL
+ 650234..651868 COG0459O

Operon evidence: Northern blotting (2.1 kb transcript)
Reference: Li M & Wong SL (1992), Ohshima H, et al. (2002)
Comments: Oshima found a 7.6 kb groESL-ydiNOP readthrough transcript induced by heat treatment.

Promoters

Binding factor Regulation Location Absolute position Binding seq.(cis-element) Experimental evidence
HrcA Negative +5:+31 649841..649867 TTAGCACTCTTTAGTGCTGAGTGCTAA Hecker M, et al. (1996): HB GS
Voelker U, et al. (1994): 2D PAGE, HB
SigA Promoter -43:+18 649794..649854 CTTATCACTTGAAATTGGAAGGGAGATTCTTTATTATAAGAATTGTGTTAGCACTCTTTAG Li M, et al. (1992): PE

Terminator

Terminator sequence Absolute position Position from stop codon Free energy [kcal/mol] Downstream of
GAGAAGGTCTTTCATCAGTTTACTAAACTGTTGGGAGACCTTTTCTCCATATTAG
     >>>>>>>>>>>>>>>>   <<<<<<<<<<<<<<<<
651947..651981
79..113
-20.0
groEL
